MNXR187460: reaction in the MetaNetX namespace

Reaction: (31R)-8-ethyl-12-methylbacteriochlorophyllide c (MNXM1100663) + S-adenosyl-L-homocysteine (MNXM1102167) = (31R)-8-ethyl-12-methylbacteriochlorophyllide d (MNXM1100849) + S-adenosyl-L-methionine (MNXM1363767)
Not balanced or not checked.
Compounds:
- (31R)-8-ethyl-12-methylbacteriochlorophyllide c (MNXM1100663; seedM:cpd33612)
- S-adenosyl-L-homocysteine (MNXM1102167; chebi:57856), C14H20N6O5S, charge 0, SMILES NC1=NC=NC2=C1N=CN2[C@@H]1O[C@H](CSCC[C@H]([NH3+])C(=O)[O-])[C@@H](O)[C@H]1O
- (31R)-8-ethyl-12-methylbacteriochlorophyllide d (MNXM1100849; seedM:cpd35144)
- S-adenosyl-L-methionine (MNXM1363767; chebi:59789), C15H23N6O5S, charge 1, SMILES C[S+](CC[C@H]([NH3+])C(=O)[O-])C[C@H]1O[C@@H](N2C=NC3=C2N=CN=C3N)[C@H](O)[C@@H]1O

The same reaction in each source database:
- ModelSEED rxn47469: S-Adenosyl-L-methionine + (31R)-8-ethyl-12-methylbacteriochlorophyllide d = S-Adenosyl-homocysteine + H+ + (31R)-8-ethyl-12-methylbacteriochlorophyllide c
